MNXR102472: Oleate desaturase (18:1(11Z)/18:2(9Z,12Z)) (PE)

Reaction: 2 NADH + PE(18:1(11Z)/18:1(9Z)) + O2 = 1-(11Z-octadecenoyl)-2-(9Z,12Z-octadecadienoyl)-sn-glycero-3-phosphoethanolamine + 2 NAD(+) + 2 H2O
Not balanced or not checked.
Compounds:
- NADH (MNXM10; chebi:57945), C21H27N7O14P2, charge -2, SMILES NC(=O)C1=CN([C@@H]2O[C@H](COP(=O)([O-])OP(=O)([O-])OC[C@H]3O[C@@H](N4C=NC5=C4N=CN=C5N)[C@H](O)[C@@H]3O)[C@@H](O)[C@H]2O)C=CC1
- PE(18:1(11Z)/18:1(9Z)) (MNXM71649; chebi:170416), C41H78NO8P, charge 0, SMILES CCCCCC/C=C\CCCCCCCCCC(=O)OC[C@H](COP(=O)(O)OCCN)OC(=O)CCCCCCC/C=C\CCCCCCCC
- O2 (MNXM735438; chebi:15379), O2, charge 0, SMILES O=O
- 1-(11Z-octadecenoyl)-2-(9Z,12Z-octadecadienoyl)-sn-glycero-3-phosphoethanolamine (MNXM71650; slm:000031024), C41H76NO8P, charge 0, SMILES CCCCC/C=C\C/C=C\CCCCCCCC(=O)O[C@H](COC(=O)CCCCCCCCC/C=C\CCCCCC)COP(=O)([O-])OCC[NH3+]
- NAD(+) (MNXM8; chebi:57540), C21H26N7O14P2, charge -1, SMILES NC(=O)C1=CC=C[N+]([C@@H]2O[C@H](COP(=O)([O-])OP(=O)([O-])OC[C@H]3O[C@@H](N4C=NC5=C4N=CN=C5N)[C@H](O)[C@@H]3O)[C@@H](O)[C@H]2O)=C1
- H2O (WATER; mnx:WATER), H2O, charge 0, SMILES [H]O[H]

The same reaction in each source database:
- BiGG PEDS18111Z1829Z12Z (Oleate desaturase (18:1(11Z)/18:2(9Z,12Z)) (PE)): 2 H2O H2O + 2 Nicotinamide adenine dinucleotide + Phosphatidylethanolamine (18:1(11Z)/18:2(9Z,12Z)) = 2 Nicotinamide adenine dinucleotide - reduced + O2 O2 + Phosphatidylethanolamine (18:1(11Z)/18:1(9Z))
- ModelSEED rxn35016 (oleate desaturase (18:1(11Z)/18:2(9Z,12Z)) (PE); R_PEDS18111Z1829Z12Z): 2 NADH + O2 + 2 H+ + phosphatidylethanolamine (18:1(11Z)/18:1(9Z)) = 2 H2O + 2 NAD + phosphatidylethanolamine (18:1(11Z)/18:2(9Z,12Z))
